One subsystem of iCHOv1_DG44, a genome-scale metabolic model of Cricetulus griseus: 2 reactions and 2 genes.
The model file names no subsystems; reactions are grouped by the subsystem or pathway that their identifiers have in BiGG, VMH, KEGG or MetaCyc, so a group may be only a fragment of its pathway.

1. Pyruvate peroxisomal transport via proton symport
   H+ [cytosol] + Pyruvate [cytosol] => H+ [peroxisome/glyoxysome] + Pyruvate [peroxisome/glyoxysome]
   Genes: Slc16a1 or Slc16a7

2. D-Alanine transport to perixosome
   D-Alanine [cytosol] => D-Alanine [peroxisome/glyoxysome]

Subsystem: D-Alanine metabolism